MNXR203464: reaction in the MetaNetX namespace

Reaction: UDP (MNXM1102128) + siamenoside I (MNXM1410076) + H(+) (MNXM1) = UDP-alpha-D-glucose (MNXM1364019) + mogroside III (MNXM1411946)
Mass and charge balanced.

The same reaction in each source database:
- Rhea 81927: mogroside IIIE + UDP-alpha-D-glucose = siamenoside I + UDP + H(+)
- Rhea 81967: mogroside IIIE + UDP-alpha-D-glucose = H(+) + siamenoside I + UDP
- Rhea 81968: mogroside IIIE + UDP-alpha-D-glucose => H(+) + siamenoside I + UDP
- Rhea 81969: mogroside IIIE + UDP-alpha-D-glucose <= H(+) + siamenoside I + UDP
- Rhea 81970: mogroside IIIE + UDP-alpha-D-glucose <=> H(+) + siamenoside I + UDP
